Relations of Homo sapiens PTPRT in Comparative Toxicogenomics Database, through Pathway Commons
Gene-to-gene relations here were derived automatically, often by joining two papers through a shared chemical. They need not mean that one gene acts on the other.

PTPRT has its state changed by CXCL8 [PMID 25435355, 28238931]; HSPA1A [PMID 25435355, 31730894].
PTPRT is affected by all-trans-retinoic acid [PMID 23724009]; amphotericin B [PMID 28534445]; benzo[a]pyrene [PMID 25435355, 27901495]; bis(2-ethylhexyl) phthalate [PMID 31163220]; fonofos [PMID 22847954]; niclosamide [PMID 36318118]; parathion [PMID 22847954]; silicon dioxide [PMID 23806026]; sodium arsenite [PMID 34032870]; terbufos [PMID 22847954]; triclosan [PMID 30510588].